Pathway: tRNA-queuosine biosynthesis
Organism: Chlamydia trachomatis serovar A (strain ATCC VR-571B / DSM 19440 / HAR-13)

Class: tRNA modification

Member: Queuine tRNA-ribosyltransferase, gene tgt (CTA_0211), UniProt Q3KMG9, EC 2.4.2.29
  7-aminomethyl-7-carbaguanine + guanosine(34) in tRNA = 7-aminomethyl-7-carbaguanosine(34) in tRNA + guanine [RHEA:24104]
  Cofactors: Zn(2+)
  Function: Catalyzes the base-exchange of a guanine (G) residue with the queuine precursor 7-aminomethyl-7-deazaguanine (PreQ1) at position 34 (anticodon wobble position) in tRNAs with GU(N) anticodons (tRNA-Asp, -Asn, -His and -Tyr). Catalysis occurs through a double-displacement mechanism. The nucleophile active site attacks the C1' of nucleotide 34 to detach the guanine base from the RNA, forming a covalent enzyme-RNA intermediate. The proton acceptor active site deprotonates the incoming PreQ1, allowing a nucleophilic attack on the C1' of the ribose to form the product. After dissociation, two additional enzymatic reactions on the tRNA convert PreQ1 to queuine (Q), resulting in the hypermodified nucleoside queuosine (7-(((4,5-cis-dihydroxy-2-cyclopenten-1-yl)amino)methyl)-7-deazaguanosine).
  Evidence for the pathway: by sequence model
